Vehicle Emissions (part 2 of 15)
Homo sapiens, Comparative Toxicogenomics Database, MeSH D001335

- [Vehicle Emissions results in increased abundance of Particulate Matter] which results in increased expression of APOL4 mRNA (PMID 36877189)
- [APP protein co-treated with PSEN1 protein mutant form] results in increased susceptibility to [Vehicle Emissions results in increased abundance of Particulate Matter] (PMID 33971107)
- [[APP protein co-treated with PSEN1 protein mutant form] results in increased susceptibility to [Vehicle Emissions results in increased abundance of Particulate Matter]] which results in increased expression of PHF1 protein (PMID 33971107)
- [Vehicle Emissions results in increased abundance of Particulate Matter] which affects the expression of APP mRNA (PMID 36877189)
- 2-methyl-2H-pyrazole-3-carboxylic acid (2-methyl-4-o-tolylazophenyl)amide inhibits the reaction [Vehicle Emissions results in decreased expression of APTX mRNA] (PMID 28655636)
- [Vehicle Emissions results in increased abundance of Particulate Matter] which results in increased expression of APTX mRNA (PMID 36877189)
- naringenin inhibits the reaction [[Vehicle Emissions results in increased abundance of Particulate Matter] which results in decreased expression of AQP1 mRNA] (PMID 31301536)
- naringenin inhibits the reaction [[Vehicle Emissions results in increased abundance of Particulate Matter] which results in decreased expression of AQP1 protein] (PMID 31301536)
- Roflumilast inhibits the reaction [[Vehicle Emissions results in increased abundance of Particulate Matter] which results in decreased expression of AQP1 protein] (PMID 31301536)
- [Vehicle Emissions results in increased abundance of Particulate Matter] which results in decreased expression of AQP1 mRNA (PMID 31301536)
- [Vehicle Emissions results in increased abundance of Particulate Matter] which results in decreased expression of AQP1 protein (PMID 31301536)
- naringenin inhibits the reaction [[Vehicle Emissions results in increased abundance of Particulate Matter] which results in decreased expression of AQP5 mRNA] (PMID 31301536)
- naringenin inhibits the reaction [[Vehicle Emissions results in increased abundance of Particulate Matter] which results in decreased expression of AQP5 protein] (PMID 31301536)
- Roflumilast inhibits the reaction [[Vehicle Emissions results in increased abundance of Particulate Matter] which results in decreased expression of AQP5 mRNA] (PMID 31301536)
- Roflumilast inhibits the reaction [[Vehicle Emissions results in increased abundance of Particulate Matter] which results in decreased expression of AQP5 protein] (PMID 31301536)
- [[Vehicle Emissions results in decreased abundance of Particulate Matter] which co-treated with Allergens] results in increased expression of AQP5 mRNA (PMID 38851342)
- [Vehicle Emissions results in increased abundance of Particulate Matter] which results in decreased expression of AQP5 mRNA (PMID 31301536)
- [Vehicle Emissions results in increased abundance of Particulate Matter] which results in decreased expression of AQP5 protein (PMID 31301536)
- [[Vehicle Emissions results in increased abundance of Particulate Matter] which co-treated with Allergens] results in decreased expression of AQP7 mRNA (PMID 38851342)
- alpha-naphthoflavone inhibits the reaction [Vehicle Emissions analog inhibits the reaction [Dihydrotestosterone results in increased activity of AR protein]] (PMID 12970580)
- AR protein affects the reaction [Vehicle Emissions results in increased secretion of TGFA protein] (PMID 24555532)
- [AR protein co-treated with TGFA protein co-treated with HBEGF protein] affects the reaction [Vehicle Emissions results in increased secretion of TGFA protein] (PMID 24555532)
- bicalutamide inhibits the reaction [alpha-naphthoflavone inhibits the reaction [Vehicle Emissions analog inhibits the reaction [Dihydrotestosterone results in increased activity of AR protein]]] (PMID 12970580)
- EGFR protein affects the reaction [Vehicle Emissions results in increased secretion of AR protein] (PMID 24555532)
- N-(2(R)-2-(hydroxamidocarbonylmethyl)-4-methylpentanoyl)-L-tryptophan methylamide inhibits the reaction [Vehicle Emissions results in increased secretion of AR protein] (PMID 24555532)
- Proadifen promotes the reaction [Vehicle Emissions analog inhibits the reaction [Dihydrotestosterone results in increased activity of AR protein]] (PMID 12970580)
- RTKI cpd inhibits the reaction [Vehicle Emissions results in increased secretion of AR protein] (PMID 24555532)
- Vehicle Emissions analog inhibits the reaction [Dihydrotestosterone results in increased activity of AR protein] (PMID 12970580)
- Vehicle Emissions analog inhibits the reaction [Metribolone binds to AR protein] (PMID 16916032)
- Vehicle Emissions analog inhibits the reaction [Testosterone binds to AR protein] (PMID 12970580)
- [Vehicle Emissions results in increased abundance of Particulate Matter] which results in decreased expression of ARFIP1 mRNA (PMID 36877189)
- [[Vehicle Emissions results in increased abundance of Particulate Matter] which co-treated with Allergens] results in increased expression of ARHGAP11A mRNA (PMID 38851342)
- [Vehicle Emissions results in increased abundance of Particulate Matter] which results in increased expression of ARHGAP21 mRNA (PMID 36877189)
- 2-methyl-2H-pyrazole-3-carboxylic acid (2-methyl-4-o-tolylazophenyl)amide inhibits the reaction [Vehicle Emissions results in decreased expression of ARHGAP26 mRNA] (PMID 28655636)
- [Vehicle Emissions results in increased abundance of Particulate Matter] which results in decreased expression of ARHGAP27 mRNA (PMID 36877189)
- 2-methyl-2H-pyrazole-3-carboxylic acid (2-methyl-4-o-tolylazophenyl)amide inhibits the reaction [Vehicle Emissions results in decreased expression of ARHGAP27P1 mRNA] (PMID 28655636)
- [Vehicle Emissions results in increased abundance of Particulate Matter] which results in increased expression of ARHGAP44 mRNA (PMID 36877189)
- [Vehicle Emissions results in increased abundance of Particulate Matter] which results in increased expression of ARHGAP5 mRNA (PMID 36877189)
- [Vehicle Emissions results in increased abundance of Particulate Matter] which results in increased expression of ARHGEF28 mRNA (PMID 36877189)
- [Vehicle Emissions results in increased abundance of Particulate Matter] which results in increased expression of ARHGEF3 mRNA (PMID 36877189)
- [Vehicle Emissions results in increased abundance of Particulate Matter] which results in increased expression of ARHGEF7 mRNA (PMID 36877189)
- [Vehicle Emissions results in increased abundance of Particulate Matter] which results in decreased expression of ARID1B mRNA (PMID 36877189)
- [Vehicle Emissions results in increased abundance of Particulate Matter] which results in decreased expression of ARL16 mRNA (PMID 36877189)
- [Vehicle Emissions results in increased abundance of Particulate Matter] which affects the expression of ARL2 mRNA (PMID 36877189)
- 2-methyl-2H-pyrazole-3-carboxylic acid (2-methyl-4-o-tolylazophenyl)amide inhibits the reaction [Vehicle Emissions results in decreased expression of ARMC7 mRNA] (PMID 28655636)
- [Vehicle Emissions results in increased abundance of Particulate Matter] which results in increased expression of ARMCX2 mRNA (PMID 36877189)
- [Vehicle Emissions results in increased abundance of Particulate Matter] which results in decreased expression of ARMCX3 mRNA (PMID 36877189)
- 2-methyl-2H-pyrazole-3-carboxylic acid (2-methyl-4-o-tolylazophenyl)amide inhibits the reaction [Vehicle Emissions results in decreased expression of ARMCX5 mRNA] (PMID 28655636)
- [Vehicle Emissions results in increased abundance of Particulate Matter] which results in increased expression of ARPC1B mRNA (PMID 36877189)
- N-(2-(3H-indol-3-yl)ethyl)-9-isopropyl-2-(5-methyl-3-pyridyl)purin-6-amine inhibits the reaction [Vehicle Emissions results in increased expression of ARTN] (PMID 27869817)
- [Vehicle Emissions results in increased abundance of Particulate Matter] which results in increased expression of ARTN mRNA (PMID 38156290)
- [Vehicle Emissions results in increased abundance of Particulate Matter] which results in increased expression of ASAH1 mRNA (PMID 36877189)
- [[Vehicle Emissions results in increased abundance of Particulate Matter] which co-treated with Allergens] results in decreased expression of ASAH2 mRNA (PMID 38851342)
- [Vehicle Emissions results in increased abundance of Particulate Matter] which results in increased expression of ASAP1 mRNA (PMID 36877189)
- [Vehicle Emissions results in increased abundance of Particulate Matter] which results in decreased expression of ASCC1 mRNA (PMID 36877189)
- [Vehicle Emissions results in increased abundance of Particulate Matter] which results in increased expression of ASH1L mRNA (PMID 36877189)
- [Vehicle Emissions results in increased abundance of Particulate Matter] which results in decreased expression of ASNS mRNA (PMID 36877189)
- [Vehicle Emissions results in increased abundance of Particulate Matter] which results in increased expression of ASS1 mRNA (PMID 38156290)
- oxidized-L-alpha-1-palmitoyl-2-arachidonoyl-sn-glycero-3-phosphorylcholine promotes the reaction [Vehicle Emissions affects the expression of ATF4 mRNA] (PMID 17655762)
- Vehicle Emissions promotes the reaction [oxidized-L-alpha-1-palmitoyl-2-arachidonoyl-sn-glycero-3-phosphorylcholine affects the expression of ATF4 mRNA] (PMID 17655762)
- [Vehicle Emissions results in increased abundance of Particulate Matter] which results in increased expression of ATF6 mRNA (PMID 36877189)
- [Vehicle Emissions results in increased abundance of Particulate Matter] which results in increased expression of ATF7 mRNA (PMID 36877189)
- [Vehicle Emissions results in increased abundance of Particulate Matter] which results in increased expression of ATF7IP mRNA (PMID 36877189)
- [Vehicle Emissions results in increased abundance of Particulate Matter] which results in decreased expression of ATG12 mRNA (PMID 36877189)
- [Vehicle Emissions results in increased abundance of Particulate Matter] which results in increased expression of ATG12 protein (PMID 28013216)
- NFE2L2 protein affects the reaction [Vehicle Emissions results in increased expression of ATG5 mRNA] (PMID 32111854)
- [Vehicle Emissions results in increased abundance of Particulate Matter] which results in increased expression of ATG5 protein (PMID 28013216)
- 2-methyl-2H-pyrazole-3-carboxylic acid (2-methyl-4-o-tolylazophenyl)amide inhibits the reaction [Vehicle Emissions results in decreased expression of ATG9B mRNA] (PMID 28655636)
- [Vehicle Emissions results in increased abundance of Particulate Matter] which results in increased expression of ATOSB mRNA (PMID 36877189)
- oxidized-L-alpha-1-palmitoyl-2-arachidonoyl-sn-glycero-3-phosphorylcholine promotes the reaction [Vehicle Emissions affects the expression of ATP2A2 mRNA] (PMID 17655762)
- Vehicle Emissions promotes the reaction [oxidized-L-alpha-1-palmitoyl-2-arachidonoyl-sn-glycero-3-phosphorylcholine affects the expression of ATP2A2 mRNA] (PMID 17655762)
- [Vehicle Emissions results in increased abundance of Particulate Matter] which results in decreased expression of ATP6AP2 mRNA (PMID 36877189)
- [Vehicle Emissions results in increased abundance of Particulate Matter] which results in increased expression of ATP6V1B1 mRNA (PMID 36877189)
- [Vehicle Emissions results in increased abundance of Particulate Matter] which results in decreased expression of ATP7B mRNA (PMID 36877189)
- [Vehicle Emissions results in increased abundance of Particulate Matter] which results in increased expression of ATP9A mRNA (PMID 36877189)
- [Vehicle Emissions results in increased abundance of Particulate Matter] which results in increased expression of ATRX mRNA (PMID 36877189)
- [Vehicle Emissions results in increased abundance of Particulate Matter] which results in decreased expression of ATXN2 mRNA (PMID 36877189)
- [Vehicle Emissions results in increased abundance of Particulate Matter] which affects the expression of ATXN2L mRNA (PMID 36877189)
- [Vehicle Emissions results in increased abundance of Particulate Matter] which results in decreased expression of ATXN7L3 mRNA (PMID 36877189)
- 2-methyl-2H-pyrazole-3-carboxylic acid (2-methyl-4-o-tolylazophenyl)amide inhibits the reaction [Vehicle Emissions results in decreased expression of AURKB mRNA] (PMID 28655636)
- [[Vehicle Emissions results in increased abundance of Air Pollutants] which results in increased abundance of Nitrogen Dioxide] which affects the methylation of AURKC gene (PMID 38573328)
- 2-methyl-2H-pyrazole-3-carboxylic acid (2-methyl-4-o-tolylazophenyl)amide inhibits the reaction [Vehicle Emissions results in decreased expression of B4GALNT2 mRNA] (PMID 28655636)
- oxidized-L-alpha-1-palmitoyl-2-arachidonoyl-sn-glycero-3-phosphorylcholine promotes the reaction [Vehicle Emissions affects the expression of B4GALT5 mRNA] (PMID 17655762)
- Vehicle Emissions promotes the reaction [oxidized-L-alpha-1-palmitoyl-2-arachidonoyl-sn-glycero-3-phosphorylcholine affects the expression of B4GALT5 mRNA] (PMID 17655762)
- [Vehicle Emissions results in increased abundance of Particulate Matter] which results in increased expression of BACH2 mRNA (PMID 36877189)
- [Vehicle Emissions results in increased abundance of Particulate Matter] which results in increased expression of BAD protein (PMID 28013216)
- oxidized-L-alpha-1-palmitoyl-2-arachidonoyl-sn-glycero-3-phosphorylcholine promotes the reaction [Vehicle Emissions affects the expression of BAG3 mRNA] (PMID 17655762)
- Vehicle Emissions promotes the reaction [oxidized-L-alpha-1-palmitoyl-2-arachidonoyl-sn-glycero-3-phosphorylcholine affects the expression of BAG3 mRNA] (PMID 17655762)
- 2-methyl-2H-pyrazole-3-carboxylic acid (2-methyl-4-o-tolylazophenyl)amide inhibits the reaction [Vehicle Emissions results in decreased expression of BAG5 mRNA] (PMID 28655636)
- [Vehicle Emissions results in increased abundance of Particulate Matter] which results in increased expression of BAHCC1 mRNA (PMID 36877189)
- Vehicle Emissions promotes the reaction [BAK1 protein binds to BCL2L1 protein] (PMID 28189646)
- [Vehicle Emissions results in increased abundance of Particulate Matter] which results in increased expression of BAX protein (PMID 28013216)
- [Vehicle Emissions results in increased abundance of Particulate Matter] which results in increased expression of BAZ2A mRNA (PMID 36877189)
- [Vehicle Emissions results in increased abundance of Particulate Matter] which results in increased expression of BBS9 mRNA (PMID 36877189)
- [Vehicle Emissions results in increased abundance of Particulate Matter] which results in decreased expression of BCAP29 mRNA (PMID 36877189)
- oxidized-L-alpha-1-palmitoyl-2-arachidonoyl-sn-glycero-3-phosphorylcholine promotes the reaction [Vehicle Emissions affects the expression of BCAP31 mRNA] (PMID 17655762)
- Vehicle Emissions promotes the reaction [oxidized-L-alpha-1-palmitoyl-2-arachidonoyl-sn-glycero-3-phosphorylcholine affects the expression of BCAP31 mRNA] (PMID 17655762)
- [Vehicle Emissions results in increased abundance of Particulate Matter] which results in decreased expression of BCAR1 mRNA (PMID 36877189)
- [Vehicle Emissions results in increased abundance of Particulate Matter] which results in increased expression of BCAS3 mRNA (PMID 36877189)
- [Vehicle Emissions results in increased abundance of Particulate Matter] which results in increased expression of BCAT1 mRNA (PMID 36877189)
- [Vehicle Emissions co-treated with Biofuels] results in decreased expression of BCL2 mRNA (PMID 30738890)
- [Vehicle Emissions results in increased abundance of Particulate Matter] which results in decreased expression of BCL2 protein (PMID 28013216)
- oxidized-L-alpha-1-palmitoyl-2-arachidonoyl-sn-glycero-3-phosphorylcholine promotes the reaction [Vehicle Emissions affects the expression of BCL2L13 mRNA] (PMID 17655762)
- Vehicle Emissions promotes the reaction [oxidized-L-alpha-1-palmitoyl-2-arachidonoyl-sn-glycero-3-phosphorylcholine affects the expression of BCL2L13 mRNA] (PMID 17655762)
- oxidized-L-alpha-1-palmitoyl-2-arachidonoyl-sn-glycero-3-phosphorylcholine promotes the reaction [Vehicle Emissions affects the expression of BCL6 mRNA] (PMID 17655762)
- Vehicle Emissions promotes the reaction [oxidized-L-alpha-1-palmitoyl-2-arachidonoyl-sn-glycero-3-phosphorylcholine affects the expression of BCL6 mRNA] (PMID 17655762)
- [Vehicle Emissions results in increased abundance of Particulate Matter] which results in increased expression of BCOR mRNA (PMID 36877189)
- [Vehicle Emissions results in increased abundance of Particulate Matter] which results in increased expression of BCORL1 mRNA (PMID 36877189)
- [Vehicle Emissions results in increased abundance of Particulate Matter] which results in decreased expression of BDNF mRNA (PMID 38156290)
- [Vehicle Emissions results in increased abundance of Particulate Matter] which results in increased expression of BEST2 mRNA (PMID 38156290)
- 2-methyl-2H-pyrazole-3-carboxylic acid (2-methyl-4-o-tolylazophenyl)amide inhibits the reaction [Vehicle Emissions results in decreased expression of BIRC5 mRNA] (PMID 28655636)
- [Vehicle Emissions results in increased abundance of Particulate Matter] which results in decreased expression of BLCAP mRNA (PMID 36877189)
- [Vehicle Emissions results in increased abundance of Particulate Matter] which results in increased expression of BMF mRNA (PMID 38156290)
- BMP2 gene SNP results in increased susceptibility to Vehicle Emissions (PMID 27082954)
- [Vehicle Emissions results in increased abundance of Particulate Matter] which results in decreased expression of BMP4 mRNA (PMID 38156290)
- BMP8A gene SNP results in increased susceptibility to Vehicle Emissions (PMID 27082954)
- [Vehicle Emissions results in increased abundance of Particulate Matter] which results in decreased expression of BMPR1B mRNA (PMID 36877189)
- oxidized-L-alpha-1-palmitoyl-2-arachidonoyl-sn-glycero-3-phosphorylcholine promotes the reaction [Vehicle Emissions affects the expression of BNIP3 mRNA] (PMID 17655762)
- Vehicle Emissions promotes the reaction [oxidized-L-alpha-1-palmitoyl-2-arachidonoyl-sn-glycero-3-phosphorylcholine affects the expression of BNIP3 mRNA] (PMID 17655762)
- [Vehicle Emissions results in increased abundance of Particulate Matter] which results in increased expression of BORA mRNA (PMID 36877189)
- 2-methyl-2H-pyrazole-3-carboxylic acid (2-methyl-4-o-tolylazophenyl)amide inhibits the reaction [Vehicle Emissions results in increased expression of BORCS8 mRNA] (PMID 28655636)
- [Vehicle Emissions results in increased abundance of Particulate Matter] which results in increased expression of BSCL2 mRNA (PMID 36877189)
- [Vehicle Emissions results in increased abundance of Particulate Matter] which results in increased expression of BTBD3 mRNA (PMID 36877189)
- [Vehicle Emissions results in increased abundance of Particulate Matter] which results in increased expression of BTN3A2 mRNA (PMID 36877189)
- [Vehicle Emissions results in increased abundance of Particulate Matter] which results in increased expression of C1GALT1C1 mRNA (PMID 36877189)
- 2-methyl-2H-pyrazole-3-carboxylic acid (2-methyl-4-o-tolylazophenyl)amide inhibits the reaction [Vehicle Emissions results in increased expression of C1ORF122 mRNA] (PMID 28655636)
- 2-methyl-2H-pyrazole-3-carboxylic acid (2-methyl-4-o-tolylazophenyl)amide inhibits the reaction [Vehicle Emissions results in increased expression of C1ORF54 mRNA] (PMID 28655636)
- [Allergens co-treated with Vehicle Emissions] results in decreased expression of C1QBP mRNA (PMID 27283384)
- 2-methyl-2H-pyrazole-3-carboxylic acid (2-methyl-4-o-tolylazophenyl)amide inhibits the reaction [Vehicle Emissions results in decreased expression of C1QTNF6 mRNA] (PMID 28655636)
- [Allergens co-treated with Vehicle Emissions] results in increased expression of C2 mRNA (PMID 27283384)
- [Vehicle Emissions results in increased abundance of Particulate Matter] which results in decreased expression of C2ORF42 mRNA (PMID 36877189)
- [Allergens co-treated with Vehicle Emissions] results in decreased expression of C3 mRNA (PMID 27283384)
- [Allergens co-treated with Vehicle Emissions] results in increased expression of C4B mRNA (PMID 27283384)
- [[Vehicle Emissions results in decreased abundance of Particulate Matter] which co-treated with Allergens] results in increased expression of C4BPA mRNA (PMID 38851342)
- [[Vehicle Emissions results in increased abundance of Particulate Matter] which co-treated with Allergens] results in increased expression of C4BPA mRNA (PMID 38851342)
- 2-methyl-2H-pyrazole-3-carboxylic acid (2-methyl-4-o-tolylazophenyl)amide inhibits the reaction [Vehicle Emissions results in decreased expression of C4ORF33 mRNA] (PMID 28655636)
- [Vehicle Emissions results in increased abundance of Particulate Matter] which results in decreased expression of C4ORF46 mRNA (PMID 36877189)
- oxidized-L-alpha-1-palmitoyl-2-arachidonoyl-sn-glycero-3-phosphorylcholine promotes the reaction [Vehicle Emissions affects the expression of C5ORF15 mRNA] (PMID 17655762)
- Vehicle Emissions promotes the reaction [oxidized-L-alpha-1-palmitoyl-2-arachidonoyl-sn-glycero-3-phosphorylcholine affects the expression of C5ORF15 mRNA] (PMID 17655762)
- 2-methyl-2H-pyrazole-3-carboxylic acid (2-methyl-4-o-tolylazophenyl)amide inhibits the reaction [Vehicle Emissions results in decreased expression of C8ORF88 mRNA] (PMID 28655636)
- 2-methyl-2H-pyrazole-3-carboxylic acid (2-methyl-4-o-tolylazophenyl)amide inhibits the reaction [Vehicle Emissions results in increased expression of CAB39 mRNA] (PMID 28655636)
- [Vehicle Emissions results in increased abundance of Particulate Matter] which results in increased expression of CAB39L mRNA (PMID 36877189)
- [Vehicle Emissions results in increased abundance of Particulate Matter] which results in increased expression of CABYR mRNA (PMID 36877189)
- [Vehicle Emissions results in increased abundance of Particulate Matter] which results in decreased expression of CACHD1 mRNA (PMID 36877189)
- [Vehicle Emissions results in increased abundance of Particulate Matter] which affects the expression of CAD mRNA (PMID 36877189)
- [Vehicle Emissions results in increased abundance of Particulate Matter] which results in decreased expression of CADM3 mRNA (PMID 38156290)
- 2-methyl-2H-pyrazole-3-carboxylic acid (2-methyl-4-o-tolylazophenyl)amide inhibits the reaction [Vehicle Emissions results in decreased expression of CALM2 mRNA] (PMID 28655636)
- 2-methyl-2H-pyrazole-3-carboxylic acid (2-methyl-4-o-tolylazophenyl)amide inhibits the reaction [Vehicle Emissions results in decreased expression of CALML4 mRNA] (PMID 28655636)
- [[Vehicle Emissions results in increased abundance of Particulate Matter] which co-treated with Allergens] results in increased expression of CAMK2B mRNA (PMID 38851342)
- [Vehicle Emissions results in increased abundance of Particulate Matter] which results in increased expression of CAMLG mRNA (PMID 36877189)
- [Vehicle Emissions results in increased abundance of Particulate Matter] which results in increased expression of CAMSAP1 mRNA (PMID 36877189)
- [Vehicle Emissions results in increased abundance of Particulate Matter] which results in decreased expression of CANX mRNA (PMID 36877189)
- [Vehicle Emissions results in increased abundance of Particulate Matter] which results in decreased expression of CAP1 mRNA (PMID 36877189)
- [Vehicle Emissions results in increased abundance of Particulate Matter] which results in decreased expression of CAPN1 mRNA (PMID 36877189)
- [Vehicle Emissions results in increased abundance of Particulate Matter] which results in increased expression of CAPRIN1 mRNA (PMID 36877189)
- [Vehicle Emissions results in increased abundance of Particulate Matter] which affects the expression of CARD8 mRNA (PMID 36877189)
- [Vehicle Emissions results in increased abundance of Particulate Matter] which results in increased expression of CARM1 mRNA (PMID 36877189)
- [Vehicle Emissions results in increased abundance of Particulate Matter] which results in increased expression of CASK mRNA (PMID 36877189)
- [Allergens co-treated with Vehicle Emissions] results in increased expression of CASP1 mRNA (PMID 27283384)
- Biofuels inhibits the reaction [Vehicle Emissions results in decreased expression of CASP3 mRNA] (PMID 30738890)
- oxidized-L-alpha-1-palmitoyl-2-arachidonoyl-sn-glycero-3-phosphorylcholine promotes the reaction [Vehicle Emissions affects the expression of CASP4 mRNA] (PMID 17655762)
- Vehicle Emissions promotes the reaction [oxidized-L-alpha-1-palmitoyl-2-arachidonoyl-sn-glycero-3-phosphorylcholine affects the expression of CASP4 mRNA] (PMID 17655762)
- [Vehicle Emissions results in increased abundance of Particulate Matter] which results in increased expression of CASP8 mRNA (PMID 36877189)
- [Vehicle Emissions results in increased abundance of Particulate Matter] which affects the expression of CAST mRNA (PMID 36877189)
- Acetylcysteine inhibits the reaction [[Vehicle Emissions results in increased abundance of Particulate Matter] which results in increased expression of CAT protein] (PMID 28013216)
- CAT protein inhibits the reaction [Vehicle Emissions affects the localization of OCLN protein] (PMID 21122029)
- CAT protein inhibits the reaction [[Vehicle Emissions results in increased abundance of Particulate Matter] which results in increased expression of HMOX1 mRNA] (PMID 32525552)
- CAT protein inhibits the reaction [[Vehicle Emissions results in increased abundance of Particulate Matter] which results in increased expression of NQO1 mRNA] (PMID 32525552)
- CAT protein inhibits the reaction [Vehicle Emissions results in increased expression of NQO1 mRNA] (PMID 12730081)
- Curcumin inhibits the reaction [Vehicle Emissions promotes the reaction [Cisplatin results in decreased activity of CAT protein]] (PMID 24113306)
- Curcumin inhibits the reaction [Vehicle Emissions results in decreased activity of CAT protein] (PMID 24113306)
- Vehicle Emissions promotes the reaction [Cisplatin results in decreased activity of CAT protein] (PMID 24113306)
- [Vehicle Emissions results in increased abundance of Nitrogen Dioxide] which results in decreased expression of CAT mRNA (PMID 27448387)
- [Vehicle Emissions results in increased abundance of Nitrogen Dioxide] which results in increased methylation of CAT gene (PMID 27448387)
- [Vehicle Emissions results in increased abundance of Particulate Matter] which results in increased expression of CAT protein (PMID 28013216)
- 2-methyl-2H-pyrazole-3-carboxylic acid (2-methyl-4-o-tolylazophenyl)amide inhibits the reaction [Vehicle Emissions results in decreased expression of CBX1 mRNA] (PMID 28655636)
- [Vehicle Emissions results in increased abundance of Particulate Matter] which affects the expression of CC2D1B mRNA (PMID 36877189)
- 2-methyl-2H-pyrazole-3-carboxylic acid (2-methyl-4-o-tolylazophenyl)amide inhibits the reaction [Vehicle Emissions results in decreased expression of CCDC124 mRNA] (PMID 28655636)
- 2-methyl-2H-pyrazole-3-carboxylic acid (2-methyl-4-o-tolylazophenyl)amide inhibits the reaction [Vehicle Emissions results in increased expression of CCDC25 mRNA] (PMID 28655636)
- 2-methyl-2H-pyrazole-3-carboxylic acid (2-methyl-4-o-tolylazophenyl)amide inhibits the reaction [Vehicle Emissions results in decreased expression of CCDC51 mRNA] (PMID 28655636)
- 2-methyl-2H-pyrazole-3-carboxylic acid (2-methyl-4-o-tolylazophenyl)amide inhibits the reaction [Vehicle Emissions results in decreased expression of CCDC77 mRNA] (PMID 28655636)
- [Vehicle Emissions results in increased abundance of Particulate Matter] which results in decreased expression of CCDC77 mRNA (PMID 36877189)
- 2-methyl-2H-pyrazole-3-carboxylic acid (2-methyl-4-o-tolylazophenyl)amide inhibits the reaction [Vehicle Emissions results in increased expression of CCDC90B mRNA] (PMID 28655636)
- Acetylcysteine inhibits the reaction [Vehicle Emissions results in increased expression of CCL11 mRNA] (PMID 12576300)
- Acetylcysteine inhibits the reaction [Vehicle Emissions results in increased expression of CCL11 protein] (PMID 12576300)
- prolinedithiocarbamate inhibits the reaction [Vehicle Emissions results in increased expression of CCL11 mRNA] (PMID 12576300)
- prolinedithiocarbamate inhibits the reaction [Vehicle Emissions results in increased expression of CCL11 protein] (PMID 12576300)
- [Vehicle Emissions co-treated with IL13 protein] results in increased expression of CCL11 protein (PMID 12576300)
- IL13 protein affects the reaction [Vehicle Emissions results in increased expression of CCL18 protein] (PMID 16890758)
- 2-(2-amino-3-methoxyphenyl)-4H-1-benzopyran-4-one inhibits the reaction [Vehicle Emissions analog results in decreased secretion of CCL2 protein] (PMID 10919993)
- cobaltiprotoporphyrin inhibits the reaction [Vehicle Emissions analog results in increased expression of CCL2 mRNA] (PMID 25620054)
- Glutathione inhibits the reaction [[Vehicle Emissions analog co-treated with Dermatophagoides pteronyssinus antigen p 1] results in increased secretion of CCL2 protein] (PMID 10919993)
- HMOX1 protein inhibits the reaction [Vehicle Emissions analog results in increased expression of CCL2 mRNA] (PMID 25620054)
- SB 203580 inhibits the reaction [Vehicle Emissions analog results in decreased secretion of CCL2 protein] (PMID 10919993)
